Chrna1-Chrnb1-Chrnd-Chrne complex
Organism: Bos taurus
Source: CORUM 5.0

Subunits:
- CHRNA1
- CHRNB1
- CHRNE
- CHRNG